A KEGG ortholog group

Pathways
- Ubiquitin mediated proteolysis (map04120)

Diseases
- Clark-Baraitser syndrome (H02984)

Functional classification
- KEGG Orthology (KO) > Brite Hierarchies > Protein families: genetic information processing > Ubiquitin system
- Enzymes > 2. Transferases > 2.3  Acyltransferases > 2.3.2  Aminoacyltransferases > 2.3.2.26  HECT-type E3 ubiquitin transferase
- Ubiquitin system > Ubiquitin ligases (E3) > HECT type E3

This ortholog is E3 ubiquitin-protein ligase TRIP12.
KEGG ortholog K10590
Symbol: TRIP12
EC: 2.3.2.26

Genes in model organisms
- Homo sapiens (human): TRIP12
- Mus musculus (house mouse): Trip12
- Drosophila melanogaster (fruit fly): ctrip
- Saccharomyces cerevisiae (budding yeast): UFD4
- Arabidopsis thaliana (thale cress): KAK, UPL4
- Rattus norvegicus (rat): Trip12
- Danio rerio (zebrafish): trip12
- Schizosaccharomyces pombe (fission yeast): SPOM_SPAC12B10.01C
- Oryza sativa japonica (Japanese rice): 4327983, 4337658, 4339037

References
- Park Y et al. The HECT domain of TRIP12 ubiquitinates substrates of the ubiquitin fusion degradation pathway. J Biol Chem 284:1540-9 (2009) doi:10.1074/jbc.M807554200
